Pathway figure: Effects of curcumin in the p53 stabilization
Paper: Curcumin stabilizes p53 by interaction with NAD(P)H:quinone oxidoreductase 1 in tumor-derived cell lines. Carlos César Patiño-Morales, et al. Redox Biol. 2020 Jan;28:101320. PMC6807312, F6
Candidate Homo sapiens genes, from OCR of the figure and alias matching: TP53, KEAP1, NQO1

Caption: Schematic model of effects of curcumin in the p53 stabilization. Curcumin activates the Kelch-like ECH-associated protein 1-nuclear factor (erythroid-derived 2)-like 2 pathway (Keap1/Nrf2) pathway; Nrf2 is translocated into the nucleus and binds to the antioxidant response element (ARE) sequences increasing the expression of NAD(P)H: quinone oxidoreductase 1 (NQO1). NQO1 is translated and binds to p53 promoting the loss of interaction between p53 and its negative regulators. Curcumin also stabilizes the interaction between NQO1-p53. In cells with wild-type p53 (WT p53) the p53 pathway is activated and has an effect on cell viability whereas in cells with mutated p53 (MT p53) there is only accumulation of p53 without effect on cell viability.
